Pyruvate fermentation in Staphylococcus aureus (strain bovine RF122 / ET3-1)

Class: Fermentation

Sub-pathway: formate from pyruvate
Step 1 of 1: Formate acetyltransferase, gene pflB (SAB0164), UniProt Q2YV53, EC 2.3.1.54
  formate + acetyl-CoA = pyruvate + CoA [RHEA:11844]
  Location: Cytoplasm
  Function: Catalyzes the conversion of pyruvate to formate and acetyl-CoA.
